EC 2.1.1.70: 8-hydroxyfuranocoumarin 8-O-methyltransferase (BRENDA)
Reaction: S-adenosyl-L-methionine + an 8-hydroxyfurocoumarin = S-adenosyl-L-homocysteine + an 8-methoxyfurocoumarin
Class: Transferases > Transferring one-carbon groups > Methyltransferases
Synonyms: furanocoumarin 8-methyltransferase, furanocoumarin 8-O-methyl-transferase, methyltransferase, xanthotoxol, XMT
KEGG pathways: Biosynthesis of secondary metabolites
MetaCyc pathways: daphnetin modification

Protein:
- Ruta graveolens, Petroselinum crispum [Sharma 1979a, Thompson 1978, Sharma 1979b, Dangl 1987, Knogge 1987]
- Michx.; Heracleum maximum, Heracleum maximum Michx. [Thompson 1978]
- cv Hamburger Schnitt; Petroselinum crispum [Hauffe 1986]

Natural substrates and products:
- S-adenosyl-L-methionine + xanthotoxol -> S-adenosyl-L-homocysteine + xanthotoxin (final methylation in the biosynthesis of the furanocoumarin xanthotoxin); Petroselinum crispum [Hauffe 1986, Knogge 1987]
- S-adenosyl-L-methionine + xanthotoxol -> S-adenosyl-L-homocysteine + xanthotoxin (furanocoumarin biosynthesis); Ruta graveolens [Sharma 1979a, Thompson 1978, Sharma 1979b]

Substrates and products:
- S-adenosyl-L-methionine + 5-hydroxyxanthotoxin -> S-adenosyl-L-homocysteine + isopimpinellin (0.7% of the activity with xanthotoxol); Petroselinum crispum [Hauffe 1986]
- S-adenosyl-L-methionine + 7,8-dihydroxycoumarin -> ?; Ruta graveolens [Thompson 1978]
- S-adenosyl-L-methionine + 8-hydroxybergapten -> S-adenosyl-L-homocysteine + isopimpinellin; Ruta graveolens, Heracleum maximum, Heracleum maximum Michx. [Thompson 1978, Sharma 1979b]
- S-adenosyl-L-methionine + 8-hydroxybergapten -> S-adenosyl-L-homocysteine + isopimpinellin (2% of the activity with xanthotoxol); Petroselinum crispum [Hauffe 1986]
- S-adenosyl-L-methionine + bergaptol -> S-adenosyl-L-homocysteine + bergapten (0.5% of the activity with xanthotoxol); Petroselinum crispum [Hauffe 1986]
- S-adenosyl-L-methionine + daphnetin -> S-adenosyl-L-homocysteine + hydrangetin (0.6% of the activity with xanthotoxol); Petroselinum crispum [Hauffe 1986]
- S-adenosyl-L-methionine + xanthotoxol -> S-adenosyl-L-homocysteine + xanthotoxin; Ruta graveolens, Heracleum maximum, Heracleum maximum Michx., Petroselinum crispum [Sharma 1979a, Thompson 1978, Hauffe 1986, Dangl 1987, Knogge 1987]

Cofactors:
- S-adenosyl-L-methionine; Ruta graveolens [Sharma 1979a]

Inhibitors (-):
- Co2+; Ruta graveolens [Thompson 1978]
- Cu2+; Ruta graveolens [Thompson 1978]
- Fe2+; Ruta graveolens [Thompson 1978]
- kinetin (strong inhibition); Ruta graveolens [Thompson 1978]
- Mg2+; Ruta graveolens [Thompson 1978]
- Ni2+; Ruta graveolens [Thompson 1978]
- p-chloromercuribenzoic acid; Ruta graveolens [Thompson 1978]
- phosphate; Petroselinum crispum [Hauffe 1986]
- Zn2+; Ruta graveolens [Thompson 1978]

KM:
- 0.0044 mM for S-adenosyl-L-methionine; Petroselinum crispum [Hauffe 1986]
- 0.0098 mM for xanthotoxol; Petroselinum crispum [Hauffe 1986]

Specific activity:
- 0.0000073 µmol/min/mg (xanthotoxol); Ruta graveolens [Thompson 1978]
- 0.000033 µmol/min/mg (8-hydroxybergapten); Ruta graveolens [Thompson 1978]
- 0.155 µmol/min/mg; Petroselinum crispum [Hauffe 1986]

Localisation:
- protoplast (enzyme activity is stimulated by elicitor treatment of protoplasts, increase in activity up to 30 h post treatment, no activity is detected in untreated or UV-irradiated protoplasts); Petroselinum crispum [Dangl 1987]

Source tissue:
- cell culture; Ruta graveolens [Sharma 1979b]
- cell suspension culture (from leaf petiole, cells treated with an elicitor from Phytophtora megasperma, no activity in untreated cells); Petroselinum crispum [Hauffe 1986]
- cotyledon (activity decreases from high activity in young cotyledons to low activity in late stages of cotyledon development); Petroselinum crispum [Knogge 1987]
- leaf; Heracleum maximum [Thompson 1978]
- leaf (sterile leaf cell culture); Ruta graveolens [Thompson 1978]
- petiole (cell suspension culture); Petroselinum crispum [Hauffe 1986]
- shoot (young shoots of field-grown plants); Ruta graveolens [Thompson 1978]

Subunits:
- dimer (2 * 34000, SDS-PAGE); Petroselinum crispum [Hauffe 1986]

Molecular weight:
- 34000 Da (2 * 34000, SDS-PAGE); Petroselinum crispum [Hauffe 1986]
- 67000 Da (gel filtration); Petroselinum crispum [Hauffe 1986]
- 850000 Da (gel filtration); Ruta graveolens [Thompson 1978]

pH optimum:
- 7.3-8; Ruta graveolens [Thompson 1978]

Temperature optimum:
- 7.5-8 °C; Petroselinum crispum [Hauffe 1986]

pH stability:
- 5 (30 min, inactivation below); Petroselinum crispum [Hauffe 1986]

Stability:
- 2-mercaptoethanol stabilizes during purification and storage; Petroselinum crispum [Hauffe 1986]
- marked loss of activity against xanthotoxol after resalting; Ruta graveolens [Thompson 1978]

Storage:
- -20°C, stable for 20 days in 50% v/v glycerol; Petroselinum crispum [Hauffe 1986]
- -20°C, stored and refrozen, activity against xanthotoxol falls rapidly to less than half of the initial value in 1 week and to only 10% after 4 weeks; Ruta graveolens [Thompson 1978]
- 0°C, stored below undesalted, 40% loss of activity after 5 weeks; Ruta graveolens [Thompson 1978]

Purification:
- partial; Ruta graveolens [Sharma 1979a]

References:
[Sharma 1979a] Sharma, S.K.; Garrett, J.M.; Brown, S.A. Separation of the S-adenosylmethionine: 5-and 8-hydroxyfuranocoumarin O-methyltransferases of Ruta graveolens L. by general ligand affinity chromatography (1979), Z. Naturforsch. C, 34, 387-391.
[Thompson 1978] Thompson, H.J.; Sharma, S.K.; Brown, S.A. O-Methyltransferases of furanocoumarin biosynthesis (1978), Arch. Biochem. Biophys., 188, 272-281.
[Sharma 1979b] Sharma, S.K.; Brown, S.A. Affinity chromatography of Ruta graveolens L. O-methyltransferases. Studies demonstrating the potential of the technique in the mechanistic investigation of O-methyltransferases (1979), Can. J. Biochem., 57, 986-995.
[Hauffe 1986] Hauffe, K.D.; Hahlbrock, K.; Scheel, D. Elicitor-stimulated furanocoumarin biosynthesis in cultured parsley cells: S-adenosyl-L-methionine:bergaptol and S-adenosyl-L-methionine:xanthotoxol O-methyltransferase (1986), Z. Naturforsch. C, 41, 228-239.
[Dangl 1987] Dangl, J.L.; Hauffe, K.D.; Lipphardt, S.; Hahlbrock, K.; Scheel, D. Parsley protoplasts retain differential responsiveness to u.v. light and fungal elicitor (1987), EMBO J., 6, 2551-2556.
[Knogge 1987] Knogge, W.; Kombrink, E.; Schmelzer, E.; Hahlbrock, K. Occurence of phytoalexins and other putative defense-related substances in uninfected parsley plants (1987), Planta, 171, 279-287.